Data on one enzyme class from the literature (BRENDA)

Natural substrates and products:
- 2 ATP + 2 [corrinoid adenosyltransferase]-cob(I)alamin -> 2 diphosphate + 2 phosphate + 2 adenosylcob(III)alamin + 2 [corrinoid adenosyltransferase]; Salmonella enterica subsp. enterica serovar Typhimurium [Buan 2004]
- 2 ATP + 2 cob(II)alamin + a reduced flavoprotein -> 2 diphosphate + 2 phosphate + 2 adenosylcob(III)alamin + an oxidized flavoprotein; Salmonella enterica subsp. enterica serovar Typhimurium [Buan 2004]
- 2 cob(II)alamin + 2 [corrinoid adenosyltransferase] -> 2 [corrinoid adenosyltransferase]-cob(II)alamin; Salmonella enterica subsp. enterica serovar Typhimurium [Buan 2004]
- a reduced flavoprotein + 2 [corrinoid adenosyltransferase]-cob(II)alamin -> an oxidized flavoprotein + 2 [corrinoid adenosyltransferase]-cob(I)alamin; Salmonella enterica subsp. enterica serovar Typhimurium [Buan 2004]

Substrates and products:
- 2 ATP + 2 [corrinoid adenosyltransferase]-cob(I)alamin -> 2 diphosphate + 2 phosphate + 2 adenosylcob(III)alamin + 2 [corrinoid adenosyltransferase]; Listeria monocytogenes serotype 1/2a, Listeria monocytogenes serotype 1/2a 10403S, Salmonella enterica subsp. enterica serovar Typhimurium [Costa 2020, Sheppard 2004]
- 2 ATP + 2 cob(II)alamin + a reduced flavoprotein -> 2 diphosphate + 2 phosphate + 2 adenosylcob(III)alamin + an oxidized flavoprotein; Listeria monocytogenes serotype 1/2a, Listeria monocytogenes serotype 1/2a 10403S [Costa 2020]
- 2 cob(II)alamin + 2 [corrinoid adenosyltransferase] -> 2 [corrinoid adenosyltransferase]-cob(II)alamin; Listeria monocytogenes serotype 1/2a, Listeria monocytogenes serotype 1/2a 10403S [Costa 2020]
- a reduced flavoprotein + 2 [corrinoid adenosyltransferase]-cob(II)alamin -> an oxidized flavoprotein + 2 [corrinoid adenosyltransferase]-cob(I)alamin; Listeria monocytogenes serotype 1/2a, Listeria monocytogenes serotype 1/2a 10403S [Costa 2020]

Cofactors:
- Cobalamin (interaction of Co(II)cobalamin and cob(II)inamide (Co(II)Cbi+) with EutT in the absence and presence of cosubstrate ATP. EutT displays a similar substrate specificity as Salmonella enterica EutT and can bind both Co(II)cobalamin and Co(II)Cbi+ when complexed with MgATP, though it exclusively converts Co(II)cobalamin to a four-coordinate species. Listeria monocytogenes EutT achieves a more than 98% conversion yield of the five-coordinate to four-coordinate state on addition of just over one molar equivalent of cosubstrate MgATP); Listeria monocytogenes serotype 1/2a [Stracey 2018]
- Cobalamin (the reduced catalytic activity of EutT wild-type in complex with Co relative to the Fe(II)-containing enzyme arises from the incomplete incorporation of Co(II) ions and, thus, a decrease in the relative population of four-coordinate Co(II)Cbl. The Co(II) ions reside in a distorted tetrahedral coordination environment with direct cysteine sulfur ligation. Residues in the HX11CCX2C(83) motif are required for the tight binding of the divalent metal ion and are critical for the formation of a four-coordinate cob(II)alamin intermediate. Residue Cys80 coordinates to the Co(II) ion, while the additional residues are important for maintaining the structural integrity and/or high affinity of the metal binding site); Salmonella enterica subsp. enterica serovar Typhimurium [Pallares 2017]

Metals and ions:
- enzyme does not require a divalent metal cofactor for catalytic activity; Listeria monocytogenes serotype 1/2a [Stracey 2018]
- Cobalt (the reduced catalytic activity of EutT wild-type in complex with Co relative to the Fe(II)-containing enzyme arises from the incomplete incorporation of Co(II) ions and, thus, a decrease in the relative population of four-coordinate Co(II)Cbl. The Co(II) ions reside in a distorted tetrahedral coordination environment with direct cysteine sulfur ligation. Residues in the HX11CCX2C(83) motif are required for the tight binding of the divalent metal ion and are critical for the formation of a four-coordinate cob(II)alamin intermediate. Residue Cys80 coordinates to the Co(II) ion, while the additional residues are important for maintaining the structural integrity and/or high affinity of the metal binding site); Salmonella enterica subsp. enterica serovar Typhimurium [Pallares 2017]

Inhibitors (-):
- bathophenanthroline (complete loss of acitivty); Salmonella enterica subsp. enterica serovar Typhimurium [Buan 2004]
- O2 (complete loss of activity upon exposure to air); Salmonella enterica subsp. enterica serovar Typhimurium [Buan 2004]

KM:
- 0.0042 mM for cob(II)alamin (wild-type, Khalf value, Hill coefficient 1.9, pH not specified in the publication, temperature not specified in the publication); Listeria monocytogenes serotype 1/2a [Costa 2020]
- 0.0044 mM for ATP (wild-type, Khalf value, Hill coefficient 2.3, pH not specified in the publication, temperature not specified in the publication); Listeria monocytogenes serotype 1/2a [Costa 2020]
- 0.0045 mM for ATP (mutant R200K, Khalf value, Hill coefficient 1.3, pH not specified in the publication, temperature not specified in the publication); Listeria monocytogenes serotype 1/2a [Costa 2020]
- 0.0053 mM for ATP (mutant D110N, Khalf value, Hill coefficient 1.2, pH not specified in the publication, temperature not specified in the publication); Listeria monocytogenes serotype 1/2a [Costa 2020]
- 0.0092 mM for cob(II)alamin (mutant D110N, Khalf value, Hill coefficient 2.5, pH not specified in the publication, temperature not specified in the publication); Listeria monocytogenes serotype 1/2a [Costa 2020]
- 0.0094 mM for cob(II)alamin (mutant R200K, Khalf value, Hill coefficient 1.9, pH not specified in the publication, temperature not specified in the publication); Listeria monocytogenes serotype 1/2a [Costa 2020]
- 0.0105 mM for cob(II)alamin (mutant T88V, Khalf value, Hill coefficient 1.8, pH not specified in the publication, temperature not specified in the publication); Listeria monocytogenes serotype 1/2a [Costa 2020]
- 0.0275 mM for ATP (mutant T88V, Khalf value, Hill coefficient 1.2, pH not specified in the publication, temperature not specified in the publication); Listeria monocytogenes serotype 1/2a [Costa 2020]
- 0.0427 mM for cob(II)alamin (mutant K98Q, Khalf value, Hill coefficient 1.7, pH not specified in the publication, temperature not specified in the publication); Listeria monocytogenes serotype 1/2a [Costa 2020]
- 0.0448 mM for cob(II)alamin (mutant E207Q, Khalf value, Hill coefficient 2.4, pH not specified in the publication, temperature not specified in the publication); Listeria monocytogenes serotype 1/2a [Costa 2020]
- 0.0954 mM for ATP (mutant K98Q, Khalf value, Hill coefficient 0.9, pH not specified in the publication, temperature not specified in the publication); Listeria monocytogenes serotype 1/2a [Costa 2020]
- 0.229 mM for ATP (mutant E207Q, Khalf value, Hill coefficient 1.7, pH not specified in the publication, temperature not specified in the publication); Listeria monocytogenes serotype 1/2a [Costa 2020]

kcat:
- 0.05 s-1 for cob(II)alamin (mutant D110N, pH not specified in the publication, temperature not specified in the publication); Listeria monocytogenes serotype 1/2a [Costa 2020]
- 0.06 s-1 for cob(II)alamin (mutant R200K, pH not specified in the publication, temperature not specified in the publication); Listeria monocytogenes serotype 1/2a [Costa 2020]
- 0.07 s-1 for ATP (mutant D110N, pH not specified in the publication, temperature not specified in the publication); Listeria monocytogenes serotype 1/2a [Costa 2020]
- 0.1 s-1 for ATP (mutant R200K, pH not specified in the publication, temperature not specified in the publication); Listeria monocytogenes serotype 1/2a [Costa 2020]
- 0.17 s-1 for ATP (mutant K98Q, pH not specified in the publication, temperature not specified in the publication); Listeria monocytogenes serotype 1/2a [Costa 2020]
- 0.18 s-1 for ATP (mutant E207Q, pH not specified in the publication, temperature not specified in the publication); Listeria monocytogenes serotype 1/2a [Costa 2020]
- 0.18 s-1 for cob(II)alamin (mutant K98Q, pH not specified in the publication, temperature not specified in the publication); Listeria monocytogenes serotype 1/2a [Costa 2020]
- 0.21 s-1 for cob(II)alamin (wild-type, pH not specified in the publication, temperature not specified in the publication); Listeria monocytogenes serotype 1/2a [Costa 2020]
- 0.22 s-1 for cob(II)alamin (mutant E207Q, pH not specified in the publication, temperature not specified in the publication); Listeria monocytogenes serotype 1/2a [Costa 2020]
- 0.24 s-1 for ATP (wild-type, pH not specified in the publication, temperature not specified in the publication); Listeria monocytogenes serotype 1/2a [Costa 2020]
- 0.26 s-1 for cob(II)alamin (mutant T88V, pH not specified in the publication, temperature not specified in the publication); Listeria monocytogenes serotype 1/2a [Costa 2020]
- 0.27 s-1 for ATP (mutant T88V, pH not specified in the publication, temperature not specified in the publication); Listeria monocytogenes serotype 1/2a [Costa 2020]

kcat/KM:
- 0.8 mM-1 s-1 for ATP (mutant E207Q, pH not specified in the publication, temperature not specified in the publication); Listeria monocytogenes serotype 1/2a [Costa 2020]
- 1.8 mM-1 s-1 for ATP (mutant K98Q, pH not specified in the publication, temperature not specified in the publication); Listeria monocytogenes serotype 1/2a [Costa 2020]
- 14 mM-1 s-1 for ATP (mutant D110N, pH not specified in the publication, temperature not specified in the publication); Listeria monocytogenes serotype 1/2a [Costa 2020]
- 22 mM-1 s-1 for ATP (mutant R200K, pH not specified in the publication, temperature not specified in the publication); Listeria monocytogenes serotype 1/2a [Costa 2020]
- 25 mM-1 s-1 for cob(II)alamin (mutant T88V, pH not specified in the publication, temperature not specified in the publication); Listeria monocytogenes serotype 1/2a [Costa 2020]
- 4.2 mM-1 s-1 for cob(II)alamin (mutant K98Q, pH not specified in the publication, temperature not specified in the publication); Listeria monocytogenes serotype 1/2a [Costa 2020]
- 4.9 mM-1 s-1 for cob(II)alamin (mutant E207Q, pH not specified in the publication, temperature not specified in the publication); Listeria monocytogenes serotype 1/2a [Costa 2020]
- 5.8 mM-1 s-1 for cob(II)alamin (mutant D110N, pH not specified in the publication, temperature not specified in the publication); Listeria monocytogenes serotype 1/2a [Costa 2020]
- 50 mM-1 s-1 for cob(II)alamin (wild-type, pH not specified in the publication, temperature not specified in the publication); Listeria monocytogenes serotype 1/2a [Costa 2020]
- 54 mM-1 s-1 for ATP (wild-type, pH not specified in the publication, temperature not specified in the publication); Listeria monocytogenes serotype 1/2a [Costa 2020]
- 6.5 mM-1 s-1 for cob(II)alamin (mutant R200K, pH not specified in the publication, temperature not specified in the publication); Listeria monocytogenes serotype 1/2a [Costa 2020]
- 9.8 mM-1 s-1 for ATP (mutant T88V, pH not specified in the publication, temperature not specified in the publication); Listeria monocytogenes serotype 1/2a [Costa 2020]

Function:
- metabolism (EutT converts cob(II)alamin to an effectively four-coordinate Co(II) species so as to facilitate Co(II) to Co(I) reduction. The mechanism for bond dissociation involves binding of the nucleotide loop of Co(II)Cbl to a site remote from the Co(II) center. EutT fails to promote axial ligand dissociation for the substrate analogue cob(II)inamide, a natural precursor of cob(II)alamin. EutT can adenosylate complete and incomplete Co(I)rrinoids); Salmonella enterica subsp. enterica serovar Typhimurium [Park 2015]
- metabolism (adenosyltransferase enzymes lower the thermodynamic barrier of the Co2+ to Co+ reduction needed for the formation of the organometalic Co-C bond of adenosylcobalamin. Cobalamin reductases identified thus far are most likely electron transfer proteins, not enzymes); Salmonella enterica subsp. enterica serovar Typhimurium [Mera 2010]
- physiological function (during the synthesis of adenosylated corrinoids, reduction of co(II)rrinoids occurs on the adenosyltransferase enzyme once it has complexed with its substrate and ATP); Salmonella enterica subsp. enterica serovar Typhimurium [Fonseca 2000]
- physiological function (in Salmonlella typhimurium, three types of corrinoid adenosyltransferases have been described. CoBa is a housekeeping enzyme involved in both the de novo biosynthesis and the salvage of adenosylcobalamin. The PduO adenosyl transferase is encoded in an operon (pdu) for cobalamin-dependent propanediol degradation and is induced by propanediol. Transferase EutT is encoded within the operon for ethanolamine utilization (eut). CobA produces sufficient Ado-B12 to initiate eut operon induction and to serve as a cofactor for EA-lyase when B12 levels are high. Once the eut operon is induced, the EutT transferase supplies more Ado-B12 during the period of high demand); Salmonella enterica subsp. enterica serovar Typhimurium [Sheppard 2004]
- physiological function (lack of corrinoid adenosyltransferase CobA, Ec 2.5.1.17, and EutT blocks ethanolamine utilization. EutT is necessary and sufficient for growth of an Salmonella typhimurium CobA EutT mutant strain on ethanolamine as a carbon and energy or nitrogen source. Cell extracts enriched for EutT protein contain strong, readily detectable ATP:co(I)rrinoid adenosyltransferase activity. The activity is only detected in extracts maintained under anoxic conditions); Salmonella enterica subsp. enterica serovar Typhimurium [Buan 2004]

Expression:
- EutT is encoded within the operon for ethanolamine utilization, Eut; Salmonella enterica subsp. enterica serovar Typhimurium [Sheppard 2004]

Variants:
- mutation in EutT to corresponding residues in Lactobacillus reuteri PduO, Ec 2.5.1.17, associated with ATP binding and formation of an intersubunit salt bridge. The equivalent residues in EutT enzyme affect ATP binding; Listeria monocytogenes serotype 1/2a [Costa 2020]
- Cys79A (mutation in the HX11CCX2C(83) motif required for the tight binding of the divalent metal, substitution causes a large decrease in the affinity of EutT for Co(II)); Salmonella enterica subsp. enterica serovar Typhimurium [Pallares 2017]
- Cys80A (mutation in the HX11CCX2C(83) motif required for the tight binding of the divalent metal, inactive); Salmonella enterica subsp. enterica serovar Typhimurium [Pallares 2017]
- Cys83A (mutation in the HX11CCX2C(83) motif required for the tight binding of the divalent metal, large negative effect on enzyme activity, only capable of very slow turnover); Salmonella enterica subsp. enterica serovar Typhimurium [Pallares 2017]
- D110N (formation of a salt bridge with residue R200); Listeria monocytogenes serotype 1/2a [Costa 2020]
- D110R (formation of a salt bridge with residue R200); Listeria monocytogenes serotype 1/2a [Costa 2020]
- D110R/R200D (residue form a salt bridge); Listeria monocytogenes serotype 1/2a [Costa 2020]
- E207Q (increase of about 50fold in the Khalf for ATP); Listeria monocytogenes serotype 1/2a [Costa 2020]
- F72H (replacement affects access to the substrate-binding site); Listeria monocytogenes serotype 1/2a [Costa 2020]
- F72Y (replacement affects access to the substrate-binding site); Listeria monocytogenes serotype 1/2a [Costa 2020]
- His67A (mutation in the HX11CCX2C(83) motif required for the tight binding of the divalent metal, at most 1% of the divalent metal sites are occupied); Salmonella enterica subsp. enterica serovar Typhimurium [Pallares 2017]
- His75A (mutation in the HX11CCX2C(83) motif required for the tight binding of the divalent metal, at most 1% of the divalent metal sites are occupied); Salmonella enterica subsp. enterica serovar Typhimurium [Pallares 2017]
- K98Q (increase of about 22fold in the Khalf for ATP); Listeria monocytogenes serotype 1/2a [Costa 2020]
- N231L (no detectable activity in vitro); Listeria monocytogenes serotype 1/2a [Costa 2020]
- R200D (formation of a salt bridge with residue D110); Listeria monocytogenes serotype 1/2a [Costa 2020]
- R200K (formation of a salt bridge with residue D110); Listeria monocytogenes serotype 1/2a [Costa 2020]
- R204K (no detectable activity in vitro); Listeria monocytogenes serotype 1/2a [Costa 2020]
- T88V (increase of about 6fold in the Khalf for ATP); Listeria monocytogenes serotype 1/2a [Costa 2020]
- W238A (replacement affects binding of the cobalamin substrate to the active site, mutant strain fails to synthesize enough adenosylcobalamin to support growth); Listeria monocytogenes serotype 1/2a [Costa 2020]
- W238H (replacement affects binding of the cobalamin substrate to the active site, mutant strain fails to synthesize enough adenosylcobalamin to support growth); Listeria monocytogenes serotype 1/2a [Costa 2020]
- W238L (replacement affects binding of the cobalamin substrate to the active site, mutant strain fails to synthesize enough adenosylcobalamin to support growth); Listeria monocytogenes serotype 1/2a [Costa 2020]

Subunits:
- x * 30200, SDS-PAGE, recombinant protein; Salmonella enterica subsp. enterica serovar Typhimurium [Sheppard 2004]

Oxidation stability:
- complete loss of activity upon exposure to air; Salmonella enterica subsp. enterica serovar Typhimurium [Buan 2004]

Enzyme: EC 2.5.1.154: corrinoid adenosyltransferase EutT.
KEGG pathways: Porphyrin metabolism
Protein:
- A0A0H3GFM5; Listeria monocytogenes serotype 1/2a, Listeria monocytogenes serotype 1/2a 10403S [Stracey 2018, Costa 2020]
- eutT (Q9ZFV4); Salmonella enterica subsp. enterica serovar Typhimurium [Park 2015, Pallares 2017, Fonseca 2000, Buan 2004, Sheppard 2004, Mera 2010]
Names used:
- EutT; Listeria monocytogenes serotype 1/2a, Salmonella enterica subsp. enterica serovar Typhimurium [Stracey 2018, Costa 2020, Park 2015, Pallares 2017, Fonseca 2000, Buan 2004, Sheppard 2004, Mera 2010]
- LMRG_00627; Listeria monocytogenes serotype 1/2a [Stracey 2018, Costa 2020]

References:
[Stracey 2018] Stracey, N.G.; Costa, F.G.; Escalante-Semerena, J.C.; Brunold, T.C. Spectroscopic study of the EutT adenosyltransferase from Listeria monocytogenes evidence for the formation of a four-coordinate cob(II)alamin intermediate (2018), Biochemistry, 57, 5088-5095 .
[Costa 2020] Costa, F.G.; Greenhalgh, E.D.; Brunold, T.C.; Escalante-Semerena, J.C. Mutational and functional analyses of substrate binding and catalysis of the Listeria monocytogenes EutT ATP Co(I)rrinoid adenosyltransferase (2020), Biochemistry, 59, 1124-1136 .
[Park 2015] Park, K.; Mera, P.E.; Moore, T.C.; Escalante-Semerena, J.C.; Brunold, T.C. Unprecedented mechanism employed by the Salmonella enterica EutT ATP Co(I)rrinoid adenosyltransferase precludes adenosylation of incomplete co(II)rrinoids (2015), Angew. Chem. Int. Ed. Engl., 54, 7158-7161 .
[Pallares 2017] Pallares, I.G.; Moore, T.C.; Escalante-Semerena, J.C.; Brunold, T.C. Spectroscopic studies of the EutT adenosyltransferase from Salmonella enterica Evidence of a tetrahedrally coordinated divalent transition metal cofactor with cysteine ligation (2017), Biochemistry, 56, 364-375 .
[Fonseca 2000] Fonseca, M.; Escalante-Semerena, J. Reduction of cob(III)alamin to cob(II)alamin in Salmonella enterica serovar typhimurium LT2 (2000), J. Bacteriol., 182, 4304-4309 .
[Buan 2004] Buan, N.R.; Suh, S.J.; Escalante-Semerena, J.C. The eutT gene of Salmonella enterica encodes an oxygen-labile, metal-containing ATP corrinoid adenosyltransferase enzyme (2004), J. Bacteriol., 186, 5708-5714 .
[Sheppard 2004] Sheppard, D.; Penrod, J.; Bobik, T.; Kofoid, E.; Roth, J. Evidence that a B12-adenosyl transferase is encoded within the ethanolamine operon of Salmonella enterica (2004), J. Bacteriol., 186, 7635-7644 .
[Mera 2010] Mera, P.; Escalante-Semerena, J. Dihydroflavin-driven adenosylation of 4-coordinate Co(II) corrinoids Are cobalamin reductases enzymes or electron transfer proteins? (2010), J. Biol. Chem., 285, 2911-2917 .